Signaling cascades and molecules that affect Hippo pathway signaling and YAP1/TAZ activation in MM cells
Targeting the Hippo Pathway Is a New Potential Therapeutic Modality for Malignant Mesothelioma. Yoshitaka Sekido. Cancers (Basel). 2018 Apr;10(4):90. PMC5923345, Figure 2

Signaling cascades and molecules that affect Hippo pathway signaling and YAP1/TAZ activation in MM cells. In addition to cell-to-cell adhesion status and RTK signaling, the Hippo pathway is also regulated by multiple signals including from the GPCR pathway, mevalonate pathway, and energy stress. Upon the activation of other intracellular signaling such as through TGF-β and Wnt signaling pathways, the transcription of YAP1/TAZ-target genes is further enhanced, which induces more aggressive malignant phenotypes of MM cells including cell proliferation, invasion, and EMT.

Text mining of the figure suggests these Homo sapiens genes: MTOR, MST1, RHO, LATS1, LATS2, YAP1, CTNNB1
